Source: MetaCyc pathway diagram

Processes:
1. 2 DMAPP => diphosphate + chrysanthemyl diphosphate
   catalysed by: chrysanthemyl diphosphate synthase
2. coenzyme A + chrysanthemyl diphosphate + H2O => (1R,3R)-chrysanthemoyl CoA + diphosphate
3. 12-oxo-cis-10,15-phytodienoate => (S)-pyrethrolone
4. (S)-pyrethrolone + (1R,3R)-chrysanthemoyl CoA => coenzyme A + pyrethrin I
   catalysed by: pyrethrin I synthase [extracellular region]

This is the pathway pyrethrin I biosynthesis

Identifier: PWY-6926
